FeCl2 (cpd26290) in ModelSEED biochemistry

formula Cl2Fe, charge 0, mass 128.0; SMILES [Cl][Fe][Cl]; InChIKey NMCUIPGRVMDVDB-UHFFFAOYSA-L

Synonyms: Ferrous chloride; Iron (II) chloride; Iron chloride; ferrous chloride; iron dichloride

MetaCyc CPD0-1694

Formed in:
- FeCl2 [inside] <=> FeCl2 [outside] (rxn39216)